leojaponin
Mus musculus, Comparative Toxicogenomics Database, MeSH C512946

Interactions in context:
- leojaponin inhibits the reaction [[Lipopolysaccharides co-treated with Adenosine Triphosphate] results in increased cleavage of and results in increased activity of CASP1 protein] (PMID 34118343)
- leojaponin inhibits the reaction [[Lipopolysaccharides co-treated with Uric Acid] results in increased cleavage of and results in increased activity of CASP1 protein] (PMID 34118343)
- leojaponin inhibits the reaction [[Nigericin co-treated with Lipopolysaccharides] results in increased cleavage of and results in increased activity of CASP1 protein] (PMID 34118343)
- leojaponin inhibits the reaction [Uric Acid results in increased cleavage of and results in increased activity of CASP1 protein] (PMID 34118343)
- leojaponin inhibits the reaction [[Nigericin co-treated with Lipopolysaccharides] results in increased cleavage of GSDMD protein] (PMID 34118343)
- leojaponin inhibits the reaction [[Lipopolysaccharides co-treated with Adenosine Triphosphate] results in increased secretion of IL1B protein] (PMID 34118343)
- leojaponin inhibits the reaction [[Lipopolysaccharides co-treated with Uric Acid] results in increased secretion of IL1B protein] (PMID 34118343)
- leojaponin inhibits the reaction [[Nigericin co-treated with Lipopolysaccharides] results in increased secretion of IL1B protein] (PMID 34118343)
- leojaponin inhibits the reaction [[Nigericin co-treated with Uric Acid] results in increased secretion of IL1B protein] (PMID 34118343)
- leojaponin inhibits the reaction [Uric Acid results in increased secretion of IL1B protein] (PMID 34118343)
- leojaponin inhibits the reaction [[Nigericin co-treated with Lipopolysaccharides] results in increased expression of and results in increased polymerization of PYCARD protein] (PMID 34118343)
- leojaponin results in increased phosphorylation of and results in increased activity of RPTOR protein (PMID 34118343)
- [leojaponin results in increased phosphorylation of and results in increased activity of RPTOR protein] which results in increased degradation of SQSTM1 protein (PMID 34118343)

Effects on cell and tissue processes:
- [[leojaponin results in increased phosphorylation of and results in increased activity of RPTOR protein] which results in increased degradation of SQSTM1 protein] which results in increased autophagy, in Bone Marrow, Macrophages, Cells, Cultured (PMID 34118343)
- [[[leojaponin results in increased phosphorylation of and results in increased activity of RPTOR protein] which results in increased degradation of SQSTM1 protein] which results in increased autophagy] which results in decreased NLRP3 inflammasome complex assembly, in Bone Marrow, Macrophages, Cells, Cultured (PMID 34118343)
- leojaponin inhibits the reaction [[Lipopolysaccharides co-treated with Adenosine Triphosphate] results in increased positive regulation of NLRP3 inflammasome complex assembly], in Cell Line (PMID 34118343)
- leojaponin inhibits the reaction [[Lipopolysaccharides co-treated with Uric Acid] results in increased positive regulation of NLRP3 inflammasome complex assembly], in Cell Line (PMID 34118343)
- leojaponin inhibits the reaction [[Nigericin co-treated with Lipopolysaccharides] results in increased positive regulation of NLRP3 inflammasome complex assembly], in Cell Line (PMID 34118343)
- leojaponin inhibits the reaction [[Nigericin co-treated with Lipopolysaccharides] results in increased pyroptosis], in Cell Line (PMID 34118343)
